chromium (III) beta,gamma-bidentate guanosine triphosphate
organism not stated, Comparative Toxicogenomics Database, MeSH C058934

Chromium (III) beta,gamma-bidentate guanosine triphosphate binds to protein:
- GNAT1 (PMID 2852956)
